Possible Homo sapiens genes, matched automatically to the figure's text: CHRM4, DRD1, HTR6, HTR4, ADCY1, ADCY2, ADCY3, ADCY4, ADCY5, ADCY6, ADCY7, ADCY8, ADCY9, ADCY10, GAST, GALNS, PAGR1, ZHX2, ARAF, BRAF, RAF1, MAP2K7, MAP2K1, MAP2K2, EPHB2, MAPK1, MAPK3, PRKAR1A, PRKAR1B, PRKAR2A, PRKAR2B, PRKACA, PRKACB, PRKACG, RAP1A, RABGEF1, TERF2IP, RAP1B, PPP1R1B, DRD2, CHRM1, GNAQ, HSPG2, PLCE1, PLCZ1, PLCB1, PLCB2, PLCB3, PLCB4, PLCD1, PLCD3, PLCD4, PLCG1, PLCG2, PRRT2, PRKCA, PRKCB, PRKCD, PRKCE, PRKCG, PRKCH, PRKCI, PRKCQ, PRKCZ, PRKD3

Caption: Signaling crosstalks among dopamine, muscarine, and serotonin. (A) D1Rs and M4Rs are coexpressed in striatonigral neurons. Activation of D1Rs increases the concentration of cAMP and the phosphorylation level of ERK1/2, while activation of M4Rs is likely to cause a decrease in cAMP production. The cAMP-evoked PKA and its downstream signaling molecules constitute the “reward signaling cascade” because PKA–Rap1–ERK signaling comprehensively regulates cellular responses including membrane excitability, synaptic plasticity, and gene regulation, thereby modulating reward behavior. (B) D2Rs and M1Rs are coexpressed in striatopallidal neurons. Acetylcholine enhances the closure of KCNQ2 via Gq-coupled signaling. D2Rs suppress the activity of the PKA–Rap1–ERK signaling pathway. (C) D1Rs cooperate with serotonin receptor subtypes, such as 5-HT4Rs and 5-HT6Rs, to activate intracellular signaling. A phosphorylation study of DARPP-32 revealed that the synergetic effect between D1Rs and 5HT4/6Rs contributes to the phosphorylation of DARPP-32
Paper: Neuromodulator regulation and emotions: insights from the crosstalk of cell signaling. Daisuke Tsuboi, et al. Front Mol Neurosci. 2024;17(NA). PMC10954900, F5
Pathway figure: Signaling crosstalks among dopamine, muscarine, and serotonin
